L-tryptophan biosynthesis in Streptococcus pneumoniae (strain JJA)

Class: Amino-acid biosynthesis

Sub-pathway: L-tryptophan from chorismate
Step 2 of 5: Anthranilate phosphoribosyltransferase, gene trpD (SPJ_1723), UniProt C1CG45, EC 2.4.2.18
  N-(5-phospho-beta-D-ribosyl)anthranilate + diphosphate = 5-phospho-alpha-D-ribose 1-diphosphate + anthranilate [RHEA:11768]
  Cofactors: Mg(2+)
  Function: Catalyzes the transfer of the phosphoribosyl group of 5-phosphorylribose-1-pyrophosphate (PRPP) to anthranilate to yield N-(5'-phosphoribosyl)-anthranilate (PRA).
  Evidence for the pathway: by sequence model
Step 3 of 5: N-(5'-phosphoribosyl)anthranilate isomerase, gene trpF (SPJ_1721), UniProt C1CG43, EC 5.3.1.24
  N-(5-phospho-beta-D-ribosyl)anthranilate = 1-(2-carboxyphenylamino)-1-deoxy-D-ribulose 5-phosphate [RHEA:21540]
  Evidence for the pathway: by sequence model
Step 4 of 5: Indole-3-glycerol phosphate synthase, gene trpC (SPJ_1722), UniProt C1CG44, EC 4.1.1.48
  1-(2-carboxyphenylamino)-1-deoxy-D-ribulose 5-phosphate + H(+) = (1S,2R)-1-C-(indol-3-yl)glycerol 3-phosphate + CO2 + H2O [RHEA:23476]
  Evidence for the pathway: by sequence model
Step 5 of 5: Tryptophan synthase alpha chain, gene trpA (SPJ_1719), UniProt C1CG41, EC 4.2.1.20
  (1S,2R)-1-C-(indol-3-yl)glycerol 3-phosphate + L-serine = D-glyceraldehyde 3-phosphate + L-tryptophan + H2O [RHEA:10532]
  Function: The alpha subunit is responsible for the aldol cleavage of indoleglycerol phosphate to indole and glyceraldehyde 3-phosphate.
  Evidence for the pathway: by sequence model
Step 5 of 5: Tryptophan synthase beta chain, gene trpB (SPJ_1720), UniProt C1CG42, EC 4.2.1.20
  (1S,2R)-1-C-(indol-3-yl)glycerol 3-phosphate + L-serine = D-glyceraldehyde 3-phosphate + L-tryptophan + H2O [RHEA:10532]
  Cofactors: pyridoxal 5'-phosphate
  Evidence for the pathway: by sequence model
